Organism: Homo sapiens
Assembly: Heterodimer

Components:
- JUN (Transcription factor Jun, UniProt P05412), 1 copy
- ATF4 (Cyclic AMP-dependent transcription factor ATF-4, UniProt P18848), 1 copy

Evidence: physical interaction evidence used in manual assertion (ECO:0000353); intact:EBI-26587613
References: PMID 23661758, PMID 28186491, PMID 28566324

Complex: bZIP transcription factor complex, ATF4-JUN
Complex Portal accession: CPX-6562
Also called: ATF4-cJUN transcription factor complex

Transcription factor complex which binds to a specific DNA consensus sequence to regulate transcription. The DNA recognition sequence depends on the composition of the bZIP dimer with the complex either binding to the preferred region of one of the partners or to a novel bZIP cognate site. ATF4 acts both as a regulator of normal cellular processes and also coordinates the general retrograde response to stress, acting downstream of the integrated stress response signaling pathways to decrease global translation.

Properties: Dimerization is mediated by the basic leucine-zipper (bZIP) 60-80 amino acid domain, consisting of a highly conserved DNA binding basic region and a more diversified leucine zipper dimerization region. The latter domain adopts an alpha helical structure where leucine, or leucine-like, side chains line up on the same side of the helix and interact with the alpha helix of the leucine zipper of the other family member to enable dimer formation. DNA binding specificity appears to be linked to low-affinity binding sites which guide transcription factors to their cognate target sites.

Gene Ontology: nucleus (GO:0005634); regulation of transcription by RNA polymerase II (GO:0006357); RNA polymerase II transcription regulatory region sequence-specific DNA binding (GO:0000977); DNA-binding transcription factor activity, RNA polymerase II-specific (GO:0000981); RNA polymerase II transcription regulator complex (GO:0090575); integrated stress response signaling (GO:0140467)